GTPase NRas (NRAS, UniProt P01111)

Organism: Homo sapiens

Reactions it takes part in
Son of sevenless homolog 1 => GTPase NRas + GTPase KRas + GTPase HRas
GTPase NRas + GTPase HRas + GTPase KRas => RAF proto-oncogene serine/threonine-protein kinase

Function
Ras proteins bind GDP/GTP and possess intrinsic GTPase activity